Thyroid Hormones
organism not stated, Comparative Toxicogenomics Database, MeSH D013963

Thyroid Hormones results in increased expression of:
- NRF1 (PMID 14584751)

Interactions in context:
- DIO1 protein results in increased metabolism of Thyroid Hormones (PMID 23397585)
- DIO2 protein results in increased metabolism of Thyroid Hormones (PMID 23397585)
- DIO3 protein results in increased metabolism of Thyroid Hormones (PMID 23397585)
- [Thyroid Hormones results in increased expression of NRF1] which results in increased expression of TFAM (PMID 14584751)
- SULT1A1 protein affects the metabolism of Thyroid Hormones (PMID 15004031)
- SULT1D1 protein affects the metabolism of Thyroid Hormones (PMID 15004031)
- SULT2A1 protein affects the metabolism of Thyroid Hormones (PMID 15004031)
- UGT1A1 protein affects the metabolism of Thyroid Hormones (PMID 15004031)
